FBXL15
Organism: Homo sapiens
Identifier: Q9H469
Protein name: F-box/LRR-repeat protein 15

Regulation collected from pathway and interaction resources:
- Binding partners, no direction known: CUL1 [HINT, InnateDB; PMID 21572392, 33961781, 21145461]; SKP1 [HINT, Lit-BM-17; PMID 19159283, 21572392, 33961781, 26186194, 27705803]

Intercellular roles and location: intracellular